A KEGG ortholog group

[Pathways]
ABC transporters (map02010)

[Functional classification]
KEGG Orthology (KO) > Brite Hierarchies > Protein families: signaling and cellular processes > Transporters
Transporters > ABC transporters, prokaryotic type > Saccharide, polyol, and lipid transporters > Glucose/arabinose transporter

Name of this ortholog: glucose/arabinose transport system ATP-binding protein
KEGG ortholog K10199
Symbol: glcV, araV

[Cross-references]
COG: COG3839
TC: 3.A.1.1.13 3.A.1.1.14

[References]
Schneider E. ABC transporters catalyzing carbohydrate uptake. Res Microbiol 152:303-10 (2001) doi:10.1016/S0923-2508(01)01201-3
Elferink MG et al. Sugar transport in Sulfolobus solfataricus is mediated by two families of binding protein-dependent ABC transporters. Mol Microbiol 39:1494-503 (2001) doi:10.1046/j.1365-2958.2001.02336.x
Snijders AP et al. Reconstruction of central carbon metabolism in Sulfolobus solfataricus using a two-dimensional gel electrophoresis map, stable isotope labelling and DNA microarray analysis. Proteomics 6:1518-29 (2006) doi:10.1002/pmic.200402070
